D-xylose degradation II

Organisms with evidence: Aspergillus niger, Trichoderma reesei
Source: MetaCyc

Steps:
1. D-xylose + NADPH + H+ => xylitol + NADP+ (EC 1.1.1.431; RXN-8773)
   enzyme: D-xylose reductase [Aspergillus niger], encoded by xyrA (An01g03740)
   enzyme: D-xylose reductase [Trichoderma reesei], encoded by xyl1 (Q876L8)

Genes (2): xyrA, xyl1

Identifier: PWY-5516
Pathway class: D-xylose Degradation
Linked pathways: xylitol -> xylitol degradation I
Expected taxonomic range: Fungi
References: PMID 16321042, 10760176, 21212945

Summary:
General Background

The pentose α-D-xylopyranose (D-xylose, wood sugar) is a major monosaccharide component of xylan, a polysaccharide found in plant cell walls. Fungi degrade xylan via an extracellularly secreted xylanolytic enzyme system. Two endoxylanases cleave the xylan main chain, which is composed of β-1,4-linked D-xylose residues, to xylo-oligosaccharides and D-xylose. The oligosaccharides are further cleaved by β-xylosidase to D-xylose (in [PMID 10760176]). α-D-xylopyranose is further catabolized to D-xylulose 5-phosphate which enters the non-oxidative pentose phosphate pathway, as shown here and in the pathway link [PMID 10760176, 16321042].

About This Pathway

The initial step in this pathway involves reduction of α-D-xylopyranose to produce xylitol which is degraded as shown in the pathway link. In Trichoderma reesei, the first step appears to be mainly catalyzed by aldose reductase encoded by gene xyl1 which also catalyzes the first step in L-arabinose catabolism in this organism (see pathway L-arabinose degradation II). In addition, this aldose reductase catalyzes the first step in D-galactose degradation in some fungi (see pathway galactose degradation IV). Reviewed in [PMID 21212945].
